Herpesviral antagonist m152 reveals differential activation of STING‐dependent IRF and NF‐KB signaling and STING's dual role during MCMV infection
The herpesviral antagonist m152 reveals differential activation of STING‐dependent IRF and NF‐κB signaling and STING's dual role during MCMV infection. Markus Stempel, et al. EMBO J. 2019 Mar 1;38(5):e100983. PMC6396373, F9

Upon stimulation with DNA or by viral infection, the pattern recognition receptor (PRR) cGAS produces the second messenger 2′3′‐cGAMP, which binds to the ER‐resident protein STING. STING then dimerizes and translocates from the ER to the Golgi, from where it activates the signaling pathway leading to induction of type I IFN via the kinase TBK1 and the IRF3 transcription factor. cGAS‐STING signaling also induces activation of the NF‐κB transcription factor, leading to proinflammatory cytokine expression, but from which subcellular compartment this signaling pathway is initiated is not understood.The viral type I membrane protein m152 is expressed immediately after MCMV infection. m152 binds STING in the ER via their respective luminal domains and traffics with STING to the Golgi. In the presence of m152, trafficking of STING is delayed, leading to a reduced type I IFN, but intact NF‐κB, response. Mutation of K288 in STING results in a STING mutant that cannot leave the ER and thereby cannot activate the type I IFN response, but is still able to induce the NF‐κB pathway. These results suggest that STING induces the NF‐κB pathway from the ER, prior to its trafficking to the Golgi.

Possible Homo sapiens genes, matched automatically to the figure's text: CGAS, TBK1, IRF3
